Data on one enzyme class from the literature (BRENDA)
Reaction: S-adenosyl-L-methionine + adenine2030 in 23S rRNA = S-adenosyl-L-homocysteine + N6-methyladenine2030 in 23S rRNA

Natural substrates and products:
- S-adenosyl-L-methionine + adenine2030 in 23S rRNA -> S-adenosyl-L-homocysteine + N6-methyladenine2030 in 23S rRNA; Escherichia coli [Punekar 2013a, Punekar 2013b]
- S-adenosyl-L-methionine + adenine2030 in 23S rRNA -> S-adenosyl-L-homocysteine + N6-methyladenine2030 in 23S rRNA (nascent 23S rRNA is the natural substrate for YhiR); Escherichia coli [Golovina 2012]

Substrates and products:
- enzyme activity with in vitro modified potential YhiR substrates prepared from the enzyme-deficient DELTAyhiR strain: methylation of the 50S subunits, NH4Cl/ethanol split particles, LiCl split particles, and deproteinized 23S rRNA, overview; Escherichia coli [Golovina 2012]
- S-adenosyl-L-methionine + adenine2030 in 23S rRNA -> S-adenosyl-L-homocysteine + N6-methyladenine2030 in 23S rRNA (In vitro transcription of 23S rRNA substrate from the wild-type BW25113 strain. RlmJ methylates in vitro transcribed 23S rRNA, as well as a minimal substrate corresponding to helix 72, demonstrating independence of modifications and tertiary interactions in the RNA substrate. RlmJ displays specificity for adenosine, substrate binding site structure, overview. Location of A2030 in Escherichia coli 23S rRNA, overview); Escherichia coli [Punekar 2013b]
- S-adenosyl-L-methionine + adenine2030 in 23S rRNA -> S-adenosyl-L-homocysteine + N6-methyladenine2030 in 23S rRNA (adenine-N6 methyltransferase, encoded by gene yhiR, is specific for modification of A2030 of 23S ribosomal RNA. YhiR by itself, without any additional proteins, is able to modify 23S rRNA; product: mass spectrometric product identification, overview); Escherichia coli [Golovina 2012]
- S-adenosyl-L-methionine + adenine2030 in 23S rRNA -> S-adenosyl-L-homocysteine + N6-methyladenine2030 in 23S rRNA (enzyme RlmJ uses the cofactor S-adenosyl-L-methionine to methylate the exocyclic nitrogen N6 of nucleotide A2030 in 23S rRNA during ribosome assembly in Escherichia coli); Escherichia coli [Punekar 2013a]

Cofactors:
- S-adenosyl-L-methionine; Escherichia coli [Golovina 2012]
- S-adenosyl-L-methionine (dependent on); Escherichia coli [Punekar 2013a]
- S-adenosyl-L-methionine (dependent on, cofactor binding site structure determined with bound S-adenosyl-L-homocysteine and AMP, overview); Escherichia coli [Punekar 2013b]

Activators (+):
- YhiR by itself, without any additional proteins, is able to modify 23S rRNA; Escherichia coli [Golovina 2012]

Function:
- enzyme RlmJ displays a variant of the Rossmann-like methyltransferase fold with an inserted helical subdomain. Binding of cofactor and substrate induces a large shift of the N-terminal motif X tail to make it cover the cofactor binding site and trigger active-site changes in motifs IV and VIII, substrate binding site structure, overview. Critical roles of enzyme residues Y4, H6, K18 and D164 in methyl transfer, the enzyme requires only H72 of the RNA substrate for activity, overview. Enzyme apostructure analysis using PDB ID 2OO3, rigid-body refinement of the RlmJAPO structure against the RlmJSAM data. Structural model of a catalytic complex, overview; Escherichia coli [Punekar 2013b]
- the yhiR gene should be renamed to rlmJ according to the rRNA methyltransferase nomenclature; Escherichia coli [Golovina 2012]
- evolution (the active site of RlmJ with motif IV sequence 164DPPY167 is more similar to DNA m6A MTases than to RNA m6 2A MTases, and structural comparison suggests that RlmJ binds its substrate base similarly to DNA MTases T4Dam and M.TaqI); Escherichia coli [Punekar 2013b]
- malfunction (knockout of rlmJ does not affect the growth rate, but lowers the competitive fitness at long-term growth in stationary phase and provides a small growth advantage under anaerobic conditions); Escherichia coli [Punekar 2013b]
- malfunction (the phenotype of yhiR knockout gene is very mild under various growth conditions and at the stationary phase, except for a small growth advantage at anaerobic conditions. A very small subset of genes is affected by yhiR inactivation, while the majority of the proteome remains independent of the A2030 modification. Lack of modification at the 23S rRNA nucleotide: A2030 does not cause the accumulation of assembly intermediates. Phenotype of the yhiR gene knockout, overview); Escherichia coli [Golovina 2012]
- physiological function (RlmJ catalyzes the m6A2030 methylation of 23S rRNA during ribosome biogenesis in Escherichia coli); Escherichia coli [Punekar 2013b]
- physiological function (the yhiR gene of Escherichia coli is solely responsible for the N6-methylation of A2030 of the 23S rRNA. Nucleotide m6A2030, buried inside the large ribosomal subunit close to the peptidyltransferase center, forms a strong stacked contact with the U571 residue of the 23S rRNA, thus connecting structural elements of domains II and V located at half-23S rRNA length distance in the primary structure. Modification of the 23S rRNA nucleotide A2030 occurs early in the 50S subunit assembly); Escherichia coli [Golovina 2012]

Variants:
- strain JW3466 lacks the yhiR gene on the chromosome, i.e. strain DELTAyhiR, phenotype of the yhiR gene knockout, overview; Escherichia coli [Golovina 2012]
- D164A (site-directed mutagenesis); Escherichia coli [Punekar 2013b]
- H6D (site-directed mutagenesis); Escherichia coli [Punekar 2013b]
- K18A (site-directed mutagenesis); Escherichia coli [Punekar 2013b]
- K18R (site-directed mutagenesis); Escherichia coli [Punekar 2013b]
- Y4A (site-directed mutagenesis); Escherichia coli [Punekar 2013b]
- Y4F (site-directed mutagenesis); Escherichia coli [Punekar 2013b]

Crystal structure:
- purified recombinant C-terminally His6-tagged enzyme, sitting drop vapour diffusion method, mixing of 0.0015 ml of protein solution with an equal amount of reservoir solution containing 0.2 M sodium sulfate decahydrate, 0.1 M Tris-HCl pH 8.5, 30% w/v PEG 4000, and equilibration against 0.08 ml of reservoir solution, 8 days, 20°C, X-ray diffraction strucure determination and analysis at 1.8 A resolution; Escherichia coli [Punekar 2013a]
- purified recombinant enzyme in apoform, in complex with the cofactor S-adenosyl-L-methionine, or with product S-adenosyl-L-homocysteine plus substrate analogue AMP, X-ray diffraction structure determination and analysis at 1.85-2.0 A resolution, enzyme apostructure analysis using PDB ID 2OO3, rigid-body refinement of the RlmJAPO structure against the RlmJSAM data; Escherichia coli [Punekar 2013b]

Cloning:
- gene rlmJ, sequence comparisons, recombinant expression of wild-type and mutant enzymes; Escherichia coli [Punekar 2013b]
- gene yhiR, expression as C-terminally His6-tagged protein in escherichia coli strain AG1; Escherichia coli [Golovina 2012]
- gene yhiR, recombinant expresssion of C-terminally His6-tagged enzyme in Escherichia coli strain BL21(DE3); Escherichia coli [Punekar 2013a]

Purification:
- recombinant C-terminally His6-tagged enzyme from Escherichia coli strain BL21(DE3) by nickel affinity chromatography, ultrafiltration, and gel filtration; Escherichia coli [Punekar 2013a]
- recombinant wild-type and mutant enzymes; Escherichia coli [Punekar 2013b]

Enzyme: EC 2.1.1.266: 23S rRNA (adenine2030-N6)-methyltransferase.
Class: Transferases > Transferring one-carbon groups > Methyltransferases
Synonyms: 23S rRNA methyltransferase, adenine-N6 methyltransferase, m6A2030 methyltransferase, ribosomal RNA large subunit methyltransferase J, rlmJ, rlmJ (gene name), rRNA m6A methyltransferase, YhiR, YhiR protein
Protein:
- rlmJ (P37634) (MG1655, gene rlmJ); Escherichia coli [Punekar 2013b]
- rlmJ (P37634) (MG1655, gene yhiR); Escherichia coli [Punekar 2013a]
- rlmJ (P37634) (rlmJ (P37634): gene yhiR or rlmJ); Escherichia coli [Golovina 2012]
Names used:
- 23S rRNA methyltransferase; Escherichia coli [Punekar 2013a]
- adenine-N6 methyltransferase; Escherichia coli [Golovina 2012]
- m6A2030 methyltransferase; Escherichia coli [Golovina 2012]
- ribosomal RNA large subunit methyltransferase J (UniProt); Escherichia coli [Punekar 2013a, Punekar 2013b]
- rlmJ; Escherichia coli [Golovina 2012, Punekar 2013a, Punekar 2013b]
- rRNA m6A methyltransferase; Escherichia coli [Punekar 2013b]
- YhiR; Escherichia coli [Golovina 2012]
- YhiR protein; Escherichia coli [Golovina 2012]

References:
[Golovina 2012] Golovina, A.Y.; Dzama, M.M.; Osterman, I.A.; Sergiev, P.V.; Serebryakova, M.V.; Bogdanov, A.A.; Dontsova, O.A. The last rRNA methyltransferase of E. coli revealed: The yhiR gene encodes adenine-N6 methyltransferase specific for modification of A2030 of 23S ribosomal RNA (2012), RNA, 18, 1725-1734.
[Punekar 2013a] Punekar, A.S.; Selmer, M. Purification, crystallization and preliminary X-ray diffraction analysis of the 23S rRNA methyltransferase RlmJ from Escherichia coli (2013), Acta Crystallogr. Sect. F, 69, 1001-1003.
[Punekar 2013b] Punekar, A.; Liljeruhm, J.; Shepherd, T.; Forster, A.; Selmer, M. Structural and functional insights into the molecular mechanism of rRNA m6A methyltransferase RlmJ (2013), Nucleic Acids Res., 41, 9537-9548.